Tolbutamide
Danio rerio, Comparative Toxicogenomics Database, MeSH D014044

Effects on cell and tissue processes:
- [1-Methyl-4-phenyl-1,2,3,6-tetrahydropyridine affects amide metabolic process] which results in increased abundance of Tolbutamide, in Embryo, Nonmammalian (PMID 38925209)
- nicotinamide-beta-riboside inhibits the reaction [[1-Methyl-4-phenyl-1,2,3,6-tetrahydropyridine affects amide metabolic process] which results in increased abundance of Tolbutamide], in Embryo, Nonmammalian (PMID 38925209)
